N-acetylneuraminate degradation in Exiguobacterium artemiae (strain DSM 17290 / CCUG 55495 / CIP 109462 / JCM 13490 / 255-15) (Exiguobacterium sibiricum)

Class: Amino-sugar metabolism

Sub-pathway: D-fructose 6-phosphate from N-acetylneuraminate
Step 5 of 5: Glucosamine-6-phosphate deaminase, gene nagB (Exig_0478), UniProt B1YJ30, EC 3.5.99.6
  alpha-D-glucosamine 6-phosphate + H2O = beta-D-fructose 6-phosphate + NH4(+) [RHEA:12172]
  Function: Catalyzes the reversible isomerization-deamination of glucosamine 6-phosphate (GlcN6P) to form fructose 6-phosphate (Fru6P) and ammonium ion.
  Evidence for the pathway: by sequence model
